Organism: Salmonella newport (strain SL254)

Sub-pathway: 1,4-dihydroxy-2-naphthoate from chorismate
Step 2 of 7: 2-succinyl-5-enolpyruvyl-6-hydroxy-3-cyclohexene-1-carboxylate synthase, gene menD (SNSL254_A2494), UniProt B4SYY1, EC 2.2.1.9
  isochorismate + 2-oxoglutarate + H(+) = 5-enolpyruvoyl-6-hydroxy-2-succinyl-cyclohex-3-ene-1-carboxylate + CO2 [RHEA:25593]
  Cofactors: Mg(2+), Mn(2+), thiamine diphosphate
  Evidence for the pathway: by sequence model
Step 3 of 7: 2-succinyl-6-hydroxy-2,4-cyclohexadiene-1-carboxylate synthase, gene menH (SNSL254_A2493), UniProt B4SYY0, EC 4.2.99.20
  5-enolpyruvoyl-6-hydroxy-2-succinyl-cyclohex-3-ene-1-carboxylate = (1R,6R)-6-hydroxy-2-succinyl-cyclohexa-2,4-diene-1-carboxylate + pyruvate [RHEA:25597]
  Function: Catalyzes a proton abstraction reaction that results in 2,5-elimination of pyruvate from 2-succinyl-5-enolpyruvyl-6-hydroxy-3-cyclohexene-1-carboxylate (SEPHCHC) and the formation of 2-succinyl-6-hydroxy-2,4-cyclohexadiene-1-carboxylate (SHCHC).
  Evidence for the pathway: by sequence model
Step 4 of 7: o-succinylbenzoate synthase, gene menC (SNSL254_A2491), UniProt B4SYX8, EC 4.2.1.113
  (1R,6R)-6-hydroxy-2-succinyl-cyclohexa-2,4-diene-1-carboxylate = 2-succinylbenzoate + H2O [RHEA:10196]
  Cofactors: a divalent metal cation
  Evidence for the pathway: by sequence model

Pathway: 1,4-dihydroxy-2-naphthoate biosynthesis (quinol/quinone metabolism) in Salmonella newport (strain SL254).
